SBML model, repository COVID-19-Causal-Reasoning/CovidPathways: Orf3a_stable

Organism: Homo sapiens


Species
- Hops Complex_complex: symbol csa2; levels 0-1; UniProt J9TC74; hgnc 14583; hgnc 20593; hgnc 24048; hgnc 5013; hgnc 20266
- IKBKG/IKBKB/CHUK_complex: symbol csa4; levels 0-1; hgnc 5961; hgnc 5960; hgnc 1974
- LPS/TLR4/MYD88_complex: symbol csa8; levels 0-1; hgnc 6121; hgnc 11850; hgnc 7562
- P65/P015_complex: symbol csa7; levels 0-1; hgnc 9955; hgnc 7794
- LPS/TNF α/IL-1_complex: symbol csa3; levels 0-1; fixed; hgnc 6121; hgnc 11916; hgnc 5991
- TAB2/TAB3/TAK1_complex: symbol csa10; levels 0-1; hgnc 17075; hgnc 30681; hgnc 6859
- TRIM27/TRIM21_complex: symbol csa13; levels 0-1; fixed; hgnc 9975; hgnc 11312
- TLR7/8/9_complex: symbol csa17; levels 0-1; hgnc 15633; hgnc 15632; hgnc 15631
- TRIM30a/TRIM38_complex: symbol csa11; levels 0-1; fixed; hgnc 10059; UniProt P15533 Trim30a
- NEMO/IKKA/IKKB_complex: symbol csa12; levels 0-1; hgnc 5961; hgnc 5960; hgnc 1974
- TRIM14/TRIM23_complex: symbol csa15; levels 0-1; fixed; hgnc 16283; hgnc 660
- NFKB1:NFKNIA_complex: symbol csa21; levels 0-1
- Orf3a: symbol sa1; levels 0-1; fixed; UniProt P0DTC3
- TRIM59: symbol sa3; levels 0-1; hgnc 30834
- NLRP3: symbol sa10; levels 0-1; hgnc 16400
- PYCARD_ubiquitinated_ubiquitinated_ubiquitinated: symbol sa14; levels 0-1
- TRAF3: symbol sa11; levels 0-1; hgnc 12033
- CASP1: symbol sa25; levels 0-1; fixed; hgnc 1499
- TRAF6_cytoplasm: symbol sa38; levels 0-1; hgnc 12036
- double-stranded RNA_rna: symbol sa41; levels 0-1; fixed
- ssRNA_rna: symbol sa42; levels 0-1; fixed
- TICAM1: symbol sa48; levels 0-1; hgnc 18348
- MYD88_cytoplasm: symbol sa49; levels 0-1; hgnc 7562
- TRIM38_cytoplasm: symbol sa50; levels 0-1; fixed; hgnc 10059
- TRIM38_cytoplasm: symbol sa52; levels 0-1; fixed; hgnc 10059
- TRIM22: symbol sa56; levels 0-1; fixed; hgnc 16379
- NFKBIA_phosphorylated_ubiquitinated_ubiquitinated_ubiquitinated: symbol sa65; levels 0-1; hgnc 7797
- TRIM29: symbol sa67; levels 0-1; fixed; hgnc 17274
- TRIM23: symbol sa70; levels 0-1; fixed; hgnc 660
- TRIM9: symbol sa74; levels 0-1; fixed; hgnc 16288
- BTRC: symbol sa75; levels 0-1; hgnc 1144
- NFKB1: symbol sa81; levels 0-1; fixed; hgnc 7794
- S: symbol sa34; levels 0-1; UniProt P0DTC2 S
- E_cytoplasm: symbol sa83; levels 0-1; fixed
- SERPINF2: symbol sa87; levels 0-1; hgnc 9075
- E_cytoplasm: symbol sa90; levels 0-1; fixed
- IL1b_cytoplasm: symbol sa92; levels 0-1; hgnc 5992
- TLR3: symbol sa93; levels 0-1; hgnc 11849
- TRAF6_cytoplasm: symbol sa101; levels 0-1; hgnc 12036
- IL1b_cytoplasm: symbol sa127; levels 0-1; hgnc 5992
- ORF8b: symbol sa132; levels 0-1; fixed
- CACTIN: symbol sa138; levels 0-1; hgnc 29938
- TRIM39: symbol sa139; levels 0-1; fixed; hgnc 10065
- IRF6: symbol sa141; levels 0-1; fixed
- TLR4: symbol sa142; levels 0-1; fixed
- MYD88_cytoplasm: symbol sa143; levels 0-1; hgnc 7562
- IFNB1: symbol sa147; levels 0-1; hgnc 5434

Logical rules
- Hops Complex_complex: level 1 if sa1 = 1; otherwise 0
   inputs: Orf3a (activates)
   PMID 15316659, PMID 17715238, PMID 25375324, PMID 19590927
   VPS11 PMID:25375324 VPS39 PMID:25375324 ARL6IP6 PMID:15316659 HMOX1 PMID:19590927
- IKBKG/IKBKB/CHUK_complex: level 1 if csa3 = 1; otherwise 0
   inputs: LPS/TNF α/IL-1_complex (activates)
   PMID 32172672
- LPS/TLR4/MYD88_complex: level 1 if sa142 = 1; otherwise 0
   inputs: TLR4 (activates)
   PMID 28829373
- P65/P015_complex: level 1 if csa4 = 1 and sa83 = 1 or sa11 = 1 or csa4 = 1 or sa1 = 1; otherwise 0
   inputs: IKBKG/IKBKB/CHUK_complex (activates), E_cytoplasm (sa83) (activates), TRAF3 (activates), Orf3a (activates)
   PMID 32172672, PMID 31034780, PMID 32172672
- TAB2/TAB3/TAK1_complex: level 1 if sa38 = 1 and csa11 = 0; otherwise 0
   inputs: TRIM30a/TRIM38_complex (inhibits), TRAF6_cytoplasm (sa38) (activates)
   PMID 23758787, PMID 25172371, PMID 18345001
   TRAF6 PMID:23758787 TRIM 38PMID:25172371 TRIM30a PMID:18345001
- TLR7/8/9_complex: level 1 if sa42 = 1; otherwise 0
   inputs: ssRNA_rna (activates)
   PMID 21782231
- NEMO/IKKA/IKKB_complex: level 1 if (csa10 = 1 or csa15 = 1) and sa56 = 0 and sa67 = 0 and csa13 = 0; otherwise 0
   inputs: TAB2/TAB3/TAK1_complex (activates), TRIM22 (inhibits), TRIM29 (inhibits), TRIM14/TRIM23_complex (activates), TRIM27/TRIM21_complex (inhibits)
   PMID 23758787, PMID 23408607, PMID 26358190, PMID 23408607, PMID 27695001, PMID 24379373
   TRIM22 PMID 23408607 TRIM27 PMID:26358190 TRIM21 PMID:23222971 TRIM29 PMID:27695001 TRIM14 PMID:24379373 TRIM23 PMID:20724660
- NFKB1:NFKNIA_complex: level 1 if sa81 = 1 and sa138 = 0; otherwise 0
   inputs: NFKB1 (activates), CACTIN (inhibits)
   PMID 26999213
- TRIM59: level 1 if sa1 = 1; otherwise 0
   inputs: Orf3a (activates)
   PMID 28829373
   https://www.biorxiv.org/content/10.1101/2020.03.22.002386v3 A SARS-CoV-2-Human Protein-Protein Interaction Map Reveals Drug Targets and Potential DrugRepurposing
- NLRP3: level 1 if sa132 = 1; otherwise 0
   inputs: ORF8b (activates)
   PMID 31231549
- PYCARD_ubiquitinated_ubiquitinated_ubiquitinated: level 1 if sa11 = 1 or sa1 = 1; otherwise 0
   inputs: TRAF3 (activates), Orf3a (activates)
   PMID 32172672
- TRAF3: level 1 if sa48 = 1; otherwise 0
   inputs: TICAM1 (activates)
   PMID 28829373
- TRAF6_cytoplasm (sa38): level 1 if (sa49 = 1 or sa70 = 1) and sa101 = 1 and sa52 = 0; otherwise 0
   inputs: TRAF6_cytoplasm (sa101) (activates), MYD88_cytoplasm (sa49) (activates), TRIM38_cytoplasm (sa52) (inhibits), TRIM23 (activates)
   PMID 15361868, PMID 22539786, PMID 20724660
   TRAF6 PMID:20724660 TRIM 38 PMID: 22539786 TRIM 23 PMID: 20724660
- TICAM1: level 1 if sa93 = 1 and sa50 = 0; otherwise 0
   inputs: TLR3 (activates), TRIM38_cytoplasm (sa50) (inhibits)
   PMID 23758787, PMID 22539786
   TLR3 PMID:23758787 TRIM38 PMID:22539786
- MYD88_cytoplasm (sa49): level 1 if csa17 = 1; otherwise 0
   inputs: TLR7/8/9_complex (activates)
   PMID 15361868
- NFKBIA_phosphorylated_ubiquitinated_ubiquitinated_ubiquitinated: level 1 if sa75 = 1 or csa12 = 1; otherwise 0
   inputs: BTRC (activates), NEMO/IKKA/IKKB_complex (activates)
   PMID 21135871
- BTRC: level 1 if sa74 = 0; otherwise 0
   inputs: TRIM9 (inhibits)
   PMID 21135871
- S: level 1 if sa1 = 1; otherwise 0
   inputs: Orf3a (activates)
   PMID 32172672
- SERPINF2: level 1 if csa10 = 1; otherwise 0
   inputs: TAB2/TAB3/TAK1_complex (activates)
   PMID 17706453
- IL1b_cytoplasm (sa92): level 1 if (sa25 = 1 or sa90 = 1 or csa7 = 1) and sa127 = 1; otherwise 0
   inputs: IL1b_cytoplasm (sa127) (activates), CASP1 (activates), E_cytoplasm (sa90) (activates), P65/P015_complex (activates)
   PMID 31034780
- TLR3: level 1 if sa41 = 1; otherwise 0
   inputs: double-stranded RNA_rna (activates)
   PMID 23758787
- TRAF6_cytoplasm (sa101): level 1 if csa8 = 1; otherwise 0
   inputs: LPS/TLR4/MYD88_complex (activates)
   PMID 23758787
   TRIM59 inhibition PMID 22588174
- IL1b_cytoplasm (sa127): level 1 if csa7 = 1; otherwise 0
   inputs: P65/P015_complex (activates)
   PMID 32172672
- CACTIN: level 1 if sa139 = 1; otherwise 0
   inputs: TRIM39 (activates)
   PMID 26999213
- MYD88_cytoplasm (sa143): level 1 if sa3 = 0; otherwise 0
   inputs: TRIM59 (inhibits)
   PMID 22588174
- IFNB1: level 1 if sa87 = 1; otherwise 0
   inputs: SERPINF2 (activates)
   PMID 17706453